1-(9Z-octadecenoyl)-2-(7Z,10Z,13Z-hexadecatrienoyl)-3-O-beta-D-galactosyl-sn-glycerol (cpd25030) in ModelSEED biochemistry

formula C43H74O10, charge 0, mass 750.0; SMILES CC/C=C\C/C=C\C/C=C\CCCCCC(=O)O[C@H](COC(=O)CCCCCCC/C=C\CCCCCCCC)CO[C@@H]1O[C@H](CO)[C@H](O)[C@H](O)[C@H]1O; InChIKey ULEDCQDCQAHGFD-LUKLOYDESA-N

Synonyms: 1-18:1-2-16:3-monogalactosyldiacylglycerol; 18:1-16:3-MGDG

MetaCyc CPD-8079

Formed in:
- 1-(9Z-octadecenoyl)-2-(7Z,10Z-hexadecadienoyl)-3-O-beta-D-galactosyl-sn-glycerol <=> 2 H+ + 1-(9Z-octadecenoyl)-2-(7Z,10Z,13Z-hexadecatrienoyl)-3-O-beta-D-galactosyl-sn-glycerol (rxn24779, EC 1.14.99.-)
- 1-(9Z-octadecenoyl)-2-(7Z,10Z,13Z-hexadecatrienoyl)-3-O-beta-D-galactosyl-sn-glycerol [inside] <=> 1-(9Z-octadecenoyl)-2-(7Z,10Z,13Z-hexadecatrienoyl)-3-O-beta-D-galactosyl-sn-glycerol [outside] (rxn32563)
- UDP + 1-18:1-2-16:0-digalactosyldiacylglycerol => UDP-galactose + 5 H+ + 1-(9Z-octadecenoyl)-2-(7Z,10Z,13Z-hexadecatrienoyl)-3-O-beta-D-galactosyl-sn-glycerol (rxn38959, EC 2.4.1.241)
- O2 + 2 H+ + 1-(9Z-octadecenoyl)-2-(7Z,10Z-hexadecadienoyl)-3-O-beta-D-galactosyl-sn-glycerol + 2 Reduced-ferredoxins <=> 2 H2O + 1-(9Z-octadecenoyl)-2-(7Z,10Z,13Z-hexadecatrienoyl)-3-O-beta-D-galactosyl-sn-glycerol + 2 Oxidized-ferredoxins (rxn42352)
Consumed in:
- 1-(9Z-octadecenoyl)-2-(7Z,10Z,13Z-hexadecatrienoyl)-3-O-beta-D-galactosyl-sn-glycerol <=> 2 H+ + 1-(9Z,12Z-octadecadienoyl)-2-(7Z,10Z,13Z-hexadecatrienoyl)-3-O-beta-D-galactosyl-sn-glycerol (rxn24773, EC 1.14.99.-)
- UDP-galactose + 3 H+ + 1-(9Z-octadecenoyl)-2-(7Z,10Z,13Z-hexadecatrienoyl)-3-O-beta-D-galactosyl-sn-glycerol <=> UDP + 1-18:2-2-16:0-digalactosyldiacylglycerol (rxn38960, EC 2.4.1.241)
- UDP-galactose + H+ + 1-(9Z-octadecenoyl)-2-(7Z,10Z,13Z-hexadecatrienoyl)-3-O-beta-D-galactosyl-sn-glycerol <=> UDP + 1-18:3-2-16:0-digalactosyldiacylglycerol (rxn38961, EC 2.4.1.241)
- UDP-galactose + 3 H+ + 1-(9Z-octadecenoyl)-2-(7Z,10Z,13Z-hexadecatrienoyl)-3-O-beta-D-galactosyl-sn-glycerol <=> UDP + 1-16:0-2-18:2-digalactosyldiacylglycerol (rxn38962, EC 2.4.1.241)
- UDP-galactose + H+ + 1-(9Z-octadecenoyl)-2-(7Z,10Z,13Z-hexadecatrienoyl)-3-O-beta-D-galactosyl-sn-glycerol <=> UDP + 1-16:0-2-18:3-digalactosyldiacylglycerol (rxn38963, EC 2.4.1.241)
- O2 + 2 H+ + 1-(9Z-octadecenoyl)-2-(7Z,10Z,13Z-hexadecatrienoyl)-3-O-beta-D-galactosyl-sn-glycerol + 2 Reduced-ferredoxins <=> 2 H2O + 1-(9Z,12Z-octadecadienoyl)-2-(7Z,10Z,13Z-hexadecatrienoyl)-3-O-beta-D-galactosyl-sn-glycerol + 2 Oxidized-ferredoxins (rxn42085, EC 1.14.19.23)